yxdJK
Bacillus subtilis 168, DBTBS 4.1

Genes
Genes Synonyms Direction Genome position Function COG ID
yxdJ
- 4072284..4072973 COG0745TK
yxdK
- 4071310..4072287 COG0642T

Operon evidence: Northern blotting (1.7 kb transcript)
Reference: Yoshida K, et al. (1994), Yoshida K, et al. (2000)

Promoters

No Data

Terminator

Terminator sequence Absolute position Position from stop codon Free energy [kcal/mol] Downstream of
TTGTTTCCCCTTGATAACATGGATTTATGTCAAGGGGATTTTTATGTTGAACG
     >>>>>>>>>>>           <<<<<<<<<<<
4071242..4071274
36..68
-18.4
yxdK
